Organism: Escherichia coli K-12 MG1655
Source: RegulonDB 14.5
Regulator type: transcription factor
Targets: 3 genes (3 activated, 0 repressed, 0 both)
Sequences: binding site in capitals, flanks in lower case

Regulated transcription units and genes:
- allDC-ylbA (promoter allDp, sigma70): allD, ureidoglycolate dehydrogenase; allC, allantoate amidohydrolase; allE, (S)-ureidoglycine aminohydrolase
    activator when bound to allantoin, site ttaataagcgTTGTTGTTTTAAAAAtcaggttaaa at -94.0 from the transcription start; weak evidence (a person inferred or reviewed a computer inference of sequence function based on similarity to a consensus sequence.; binding of cellular extracts; high-throughput dna affinity purification (dap) sequencing). PMID 12460564, 34824476

Regulon: AllS regulon
AllS, "allantoin", transcriptional activator participates in controlling genes involved in the utilization of allantoin as a nitrogen source. Although AllS binding does not depend on the presence of allantoin, this compound appears to be necessary for activation, perhaps by interacting with AllS AllS belongs to the LysR family of transcriptional regulators, and like other members of this family, it has a putative helix-turn-helix motif in the N-terminal domain. Expression of the allS gene is negligible under aerobic conditions and is increased under anaerobic conditions in the presence of glyoxylate or allantoin. In the absence of its repressor, AllR, allS is expressed under nitrogen-limiting growth conditions, but its induction is independent of the regulators Nac and NtrC, which are active under these conditions.
Encoded by: allS
Also called: AllS; YbbS; GlxA1
Active forms: AllS-allantoin DNA-binding transcriptional activator
Effectors that activate it: allantoin
